MNXR180895: Alpha-1,6-mannosyltransferase (doldpglcnacglcnacman(man)man)

Reaction: GDP (MNXM1103285) + PP-Dol(-a1)GlcNAc(4-b1)GlcNAc(4-b1)Man[(6-a1)Man](3-a1)Man (MNXM148454) = GDP-alpha-D-mannose (MNXM1104188) + PP-Dol(-a1)GlcNAc(4-b1)GlcNAc(4-b1)Man(3-a1)Man (MNXM148446)
Not balanced or not checked.
Compounds:
- GDP (MNXM1103285; chebi:58189), C10H12N5O11P2, charge -3, SMILES NC1=NC2=C(N=CN2[C@@H]2O[C@H](COP(=O)([O-])OP(=O)([O-])[O-])[C@@H](O)[C@H]2O)C(=O)N1
- PP-Dol(-a1)GlcNAc(4-b1)GlcNAc(4-b1)Man[(6-a1)Man](3-a1)Man (MNXM148454; biggM:doldpglcnacglcnacman_man_man)
- GDP-alpha-D-mannose (MNXM1104188; chebi:57527), C16H23N5O16P2, charge -2, SMILES NC1=NC2=C(N=CN2[C@@H]2O[C@H](COP(=O)([O-])OP(=O)([O-])O[C@H]3O[C@H](CO)[C@@H](O)[C@H](O)[C@@H]3O)[C@@H](O)[C@H]2O)C(=O)N1
- PP-Dol(-a1)GlcNAc(4-b1)GlcNAc(4-b1)Man(3-a1)Man (MNXM148446; biggM:doldpglcnacglcnacmanman)

The same reaction in each source database:
- BiGG G16MT (Alpha-1,6-mannosyltransferase (doldpglcnacglcnacman(man)man)): GDP C10H12N5O11P2 + H+ + PP-Dol(-a1)GlcNAc(4-b1)GlcNAc(4-b1)Man[(6-a1)Man](3-a1)Man = GDP-D-mannose + PP-Dol(-a1)GlcNAc(4-b1)GlcNAc(4-b1)Man(3-a1)Man
- ModelSEED rxn35298 (alpha-1,6-mannosyltransferase (doldpglcnacglcnacman(man)man); R_G16MT): GDP-mannose + PP-Dol(-a1)GlcNAc(4-b1)GlcNAc(4-b1)Man(3-a1)Man = GDP + H+ + PP-Dol(-a1)GlcNAc(4-b1)GlcNAc(4-b1)Man[(6-a1)Man](3-a1)Man
